# TRIACYLGLYCEROL_BIOSYNTHESIS

Organism: Arabidopsis thaliana
Source: PlantGSEA

triacylglycerol biosynthesis

Genes (28):
GPAT1 DGAT2 ATS2 LPP2 TAG1 GPAT8 LPAT4 GPAT5 LPLAT1 LPAT2 GPAT7 AT3G44830 GPAT9 LPAT3 GPAT6 LPAT5 ATS1 GPAT4 AT4G24160 GPAT2 LPLAT2 LPP3 PAP1 PDAT WSD1
GPAT3 LPP4 AT3G11325

Collection: other
